Relations of Homo sapiens ADCK5 in Comparative Toxicogenomics Database, through Pathway Commons

ADCK5 is affected by Arsenic [PMID 25304211]; N(alpha)-methyl-L-tryptophan [PMID 31054353]; acrylamide [PMID 32763439]; cisplatin [PMID 27392435]; hydrogen peroxide [PMID 20044591]; iron dichloride [PMID 35984750].